Inflorescence development

Organism: Oryza sativa
Source: Plant Reactome R-OSA-8934088; GO: inflorescence development (GO:0010229)

Part of: Reproductive structure development
Sub-pathways:
- Long day regulated expression of florigens
- Short day regulated expression of florigens
- Transition from vegetative to reproductive shoot apical meristem

Steps:

Reaction 1: Infloresence development
Positive regulators: OsGI [nucleoplasm]

Genes (sub-pathways included) (50): CIPK3, CLF, CO3, EHD1, EHD2, EHD3, FL, GF14C, GHD7, GI, HAL3, HD1, HD16, HD3A, HD3B, HD5, HD6, HDR1, HIP1, LF, LFL1, LOC4330574, MADS14, MADS15, MADS50, MADS51, MADS56, OSK4, Os02g0152500, Os02g0610500, Os02g0771100, Os03g0112700, Os03g0169600, Os03g0711100, Os03g0725400, Os03g0763000, Os03g0818800, Os05g0494100, Os05g0597100, Os07g0667300, Os09g0306800, Os09g0307800, Os09g0540800, Os12g0533500, PHYB, PRR37, Q2HWG4, RFT1, SE14, TRX1